Organism: Burkholderia mallei (strain NCTC 10247)

Sub-pathway: UDP from UMP (UMPK route)
Step 1 of 1: Uridylate kinase, gene pyrH (BMA10247_1326), UniProt A3MKU1, EC 2.7.4.22
  UMP + ATP = UDP + ADP [RHEA:24400]
  Regulation: Inhibited by UTP.
  Location: Cytoplasm
  Function: Catalyzes the reversible phosphorylation of UMP to UDP.
  Evidence for the pathway: by sequence model

Sub-pathway: CTP from UDP
Step 2 of 2: CTP synthase, gene pyrG (BMA10247_1468), UniProt A3ML79, EC 6.3.4.2
  UTP + L-glutamine + ATP + H2O = CTP + L-glutamate + ADP + phosphate + 2 H(+) [RHEA:26426]
  L-glutamine + H2O = L-glutamate + NH4(+) [RHEA:15889]
  UTP + NH4(+) + ATP = CTP + ADP + phosphate + 2 H(+) [RHEA:16597]
  Regulation: Allosterically activated by GTP, when glutamine is the substrate; GTP has no effect on the reaction when ammonia is the substrate. The allosteric effector GTP functions by stabilizing the protein conformation that binds the tetrahedral intermediate(s) formed during glutamine hydrolysis. Inhibited by the product CTP, via allosteric rather than competitive inhibition.
  Evidence for the pathway: by sequence model

Pathway: CTP biosynthesis via de novo pathway (pyrimidine metabolism) in Burkholderia mallei (strain NCTC 10247).
